Organism: Homo sapiens
Source: UniProt tissue, tissue

Members (3):
1. INSL4, KISS1, KISS1R

Category: Both early placentas